iJB785: Intracellular demand
Organism: Synechococcus elongatus PCC 7942
12 reactions.

Boundary reactions, cytosol, leaves the system: Formate; Hydrogen; Dialurate; Carbon monoxide; 5'-deoxyribose; S-Adenosyl-4-methylthio-2-oxobutanoate; Photon energy loss (heat/fluorescence); Fumarate; Succinate; 2-Oxoglutarate; Acetate; D-Lactate.